Organism: Homo sapiens

Regulation collected from pathway and interaction resources:
AR (Androgen receptor) regulates transcription of [this gene product] [HTRIdb; PMID 20610535]
FOXP3 (Forkhead box protein P3) regulates transcription of [this gene product] [HTRIdb; PMID 20554955]

Intercellular roles and location: cell surface, intracellular, plasma membrane, receptor, transmembrane, transporter

Target: SLC17A5
Identifier: Q9NRA2
Protein name: Sialin